Data on one enzyme class from the literature (BRENDA)
Reaction: isovaleryl-CoA + S-adenosyl-L-methionine = CoA + S-methyl-5'-thioadenosine + N-isovaleryl-L-homoserine lactone

Natural substrates and products:
- no substrate: isovaleryl-ACP; Bradyrhizobium japonicum, Bradyrhizobium japonicum USDA 110 [Lindemann 2011]
- isovaleryl-CoA + S-adenosyl-L-methionine -> CoA + S-methyl-5'-thioadenosine + N-isovaleryl-L-homoserine lactone (enzyme requires S-adenosyl-L-methionine and isovaleryl-CoA as substrates for N-isovaleryl-L-homoserine lactone synthesis); Bradyrhizobium japonicum, Bradyrhizobium japonicum USDA 110 [Lindemann 2011]

Substrates and products:
- isopentyl-CoA + S-adenosyl-L-methionine -> CoA + S-methyl-5'-thioadenosine + N-isopentyl-L-homoserine lactone; Bradyrhizobium diazoefficiens, Bradyrhizobium diazoefficiens JCM 1083 [Christensen 2014]
- isovaleryl-ACP + S-adenosyl-L-methionine -> ACP + S-methyl-5'-thioadenosine + N-isovaleryl-L-homoserine lactone; Bradyrhizobium diazoefficiens, Bradyrhizobium diazoefficiens JCM 1083 [Christensen 2014]
- isovaleryl-CoA + S-adenosyl-L-methionine -> CoA + S-methyl-5'-thioadenosine + N-isovaleryl-L-homoserine lactone (isoform BjaI prefers isovaleryl-CoA as a substrate); Bradyrhizobium diazoefficiens, Bradyrhizobium diazoefficiens JCM 1083 [Christensen 2014]

Inhibitors (-):
- isopentyl-CoA (competitive); Bradyrhizobium diazoefficiens [Christensen 2014]

IC50:
- 0.021 mM for isopentyl-CoA (pH 7.3, temperature not specified in the publication); Bradyrhizobium diazoefficiens [Christensen 2014]

KM:
- 0.007 mM for isovaleryl-CoA (pH 7.3, temperature not specified in the publication); Bradyrhizobium diazoefficiens [Christensen 2014]
- 0.0079 mM for isopentyl-CoA (pH 7.3, temperature not specified in the publication); Bradyrhizobium diazoefficiens [Christensen 2014]
- 0.039 mM for S-adenosyl-L-methionine (pH 7.3, temperature not specified in the publication); Bradyrhizobium diazoefficiens [Christensen 2014]
- 0.317 mM for isovaleryl-ACP (pH 7.3, temperature not specified in the publication); Bradyrhizobium diazoefficiens [Christensen 2014]

kcat:
- 0.02 s-1 for isovaleryl-ACP (pH 7.3, temperature not specified in the publication); Bradyrhizobium diazoefficiens [Christensen 2014]
- 0.021 s-1 for isovaleryl-CoA (pH 7.3, temperature not specified in the publication); Bradyrhizobium diazoefficiens [Christensen 2014]

kcat/KM:
- 0.0063 mM-1 s-1 for isovaleryl-ACP (pH 7.3, temperature not specified in the publication); Bradyrhizobium diazoefficiens [Christensen 2014]
- 3 mM-1 s-1 for isovaleryl-CoA (pH 7.3, temperature not specified in the publication); Bradyrhizobium diazoefficiens [Christensen 2014]

Specific activity:
- 33 µmol/min/mg (pH 7.5, 37°C); Bradyrhizobium japonicum [Lindemann 2011]

Expression:
- up-regulated (presence of isovaleryl-homoserrine lactone induces the expression); Bradyrhizobium japonicum [Lindemann 2011]

Enzyme: EC 2.3.1.228: isovaleryl-homoserine lactone synthase.
Class: Transferases > Acyltransferases > Transferring groups other than aminoacyl groups
Synonyms: BjaI, Bjal, IV-HSL synthase
Protein:
- bjaI (Q89VI2); Bradyrhizobium japonicum, Bradyrhizobium japonicum USDA 110, Bradyrhizobium diazoefficiens, Bradyrhizobium diazoefficiens JCM 1083 [Lindemann 2011, Christensen 2014]
Names used:
- BjaI; Bradyrhizobium diazoefficiens [Christensen 2014]
- Bjal; Bradyrhizobium japonicum [Lindemann 2011]

References:
[Lindemann 2011] Lindemann, A.; Pessi, G.; Schaefer, A.L.; Mattmann, M.E.; Christensen, Q.H.; Kessler, A.; Hennecke, H.; Blackwell, H.E.; Greenberg, E.P.; Harwood, C.S. Isovaleryl-homoserine lactone, an unusual branched-chain quorum-sensing signal from the soybean symbiont Bradyrhizobium japonicum (2011), Proc. Natl. Acad. Sci. USA, 108, 16765-16770.
[Christensen 2014] Christensen, Q.H.; Brecht, R.M.; Dudekula, D.; Greenberg, E.P.; Nagarajan, R. Evolution of acyl-substrate recognition by a family of acyl-homoserine lactone synthases (2014), PLoS ONE, 9, e112464.